Curated chemical-gene interactions, Comparative Toxicogenomics Database (part 2 of 8)
Organism: Homo sapiens

- AR mutant form inhibits the reaction [the compound results in increased expression of KLK2 protein] (PMID 21036700)
- AR mutant form inhibits the reaction [the compound results in increased phosphorylation of RPS6KB1 protein] (PMID 21036700)
- AR mutant form inhibits the reaction [the compound results in increased phosphorylation of RPS6 protein] (PMID 21036700)
- Benzo(a)pyrene inhibits the reaction [the compound results in increased expression of AR protein] (PMID 15041469)
- benzyloxycarbonylleucyl-leucyl-leucine aldehyde inhibits the reaction [the compound results in increased expression of AR mRNA] (PMID 12376534)
- bicalutamide affects the reaction [the compound affects the expression of AR protein] (PMID 33207735)
- [bicalutamide co-treated with the compound] affects the expression of and results in decreased activity of AR protein (PMID 21036700)
- bicalutamide inhibits the reaction [the compound results in increased activity of AR protein] (PMID 18486176)
- bisphenol A inhibits the reaction [the compound binds to and results in increased activity of AR protein] (PMID 29392883)
- bisphenol A inhibits the reaction [the compound results in increased activity of AR protein] (PMID 25576683)
- bisphenol B inhibits the reaction [the compound binds to and results in increased activity of AR protein] (PMID 29392883)
- bisphenol S inhibits the reaction [the compound binds to and results in increased activity of AR protein] (PMID 29392883)
- bisphenol Z inhibits the reaction [the compound binds to and results in increased activity of AR protein] (PMID 29392883)
- [Calcitriol co-treated with the compound] results in increased expression of AR mRNA (PMID 21592394)
- [Calcitriol co-treated with the compound] results in increased expression of AR protein (PMID 21592394)
- diphlorethohydroxycarmalol inhibits the reaction [the compound results in increased expression of AR protein] (PMID 39922549)
- Finasteride inhibits the reaction [the compound results in increased expression of AR protein] (PMID 39922549)
- Flutamide inhibits the reaction [the compound results in increased activity of AR protein] (PMID 27684650, 31393563)
- Flutamide inhibits the reaction [the compound results in increased expression of AR mRNA] (PMID 31586605)
- gamma-terpinene inhibits the reaction [the compound results in increased activity of AR protein] (PMID 31393563)
- ginsenoside Rg3 inhibits the reaction [the compound results in increased expression of AR protein] (PMID 22101440)
- hydroxyflutamide inhibits the reaction [the compound binds to and results in increased activity of AR protein] (PMID 29392883)
- hydroxyflutamide inhibits the reaction [the compound results in increased phosphorylation of AR protein] (PMID 28163245)
- lavender oil inhibits the reaction [the compound results in increased activity of AR protein] (PMID 31393563)
- linalool inhibits the reaction [the compound results in increased activity of AR protein] (PMID 31393563)
- linalyl acetate inhibits the reaction [the compound results in increased activity of AR protein] (PMID 31393563)
- Linuron inhibits the reaction [the compound results in increased activity of AR protein] (PMID 18486176)
- methoxyacetic acid inhibits the reaction [bicalutamide inhibits the reaction [the compound results in increased activity of AR protein]] (PMID 18486176)
- methoxyacetic acid inhibits the reaction [Linuron inhibits the reaction [the compound results in increased activity of AR protein]] (PMID 18486176)
- methoxyacetic acid inhibits the reaction [vinclozolin inhibits the reaction [the compound results in increased activity of AR protein]] (PMID 18486176)
- methoxyacetic acid promotes the reaction [the compound results in increased activity of AR protein] (PMID 18486176)
- Particulate Matter analog inhibits the reaction [the compound binds to AR protein] (PMID 12970580)
- Plant Extracts inhibits the reaction [the compound binds to AR protein] (PMID 17261169)
- Polyphenols inhibits the reaction [the compound binds to and results in increased activity of AR protein] (PMID 29392883)
- pyrrolidine dithiocarbamic acid inhibits the reaction [the compound results in increased expression of AR mRNA] (PMID 16139439)
- pyrrolidine dithiocarbamic acid inhibits the reaction [the compound results in increased expression of AR protein] (PMID 16139439)
- Sirolimus affects the reaction [the compound results in increased expression of AR protein] (PMID 21036700)
- Tea Tree Oil inhibits the reaction [the compound results in increased activity of AR protein] (PMID 31393563)
- the compound affects the localization of and results in increased activity of AR protein (PMID 27684650)
- the compound binds to and results in increased activity of AR protein (PMID 12676605, 15994348, 21803136)
- [the compound binds to AR protein] which binds to KLK2 promoter (PMID 12376534)
- [the compound binds to AR protein] which binds to KLK3 promoter (PMID 12376534)
- [the compound co-treated with Estradiol co-treated with Corticosterone] promotes the reaction [AR protein binds to TRAF6 protein] (PMID 29625166)
- the compound inhibits the reaction [Dihydrotestosterone binds to AR protein] (PMID 14628596, 15206167)
- the compound inhibits the reaction [Stanozolol binds to and results in increased activity of AR protein] (PMID 29162470)
- tetrabromobisphenol A inhibits the reaction [the compound results in increased activity of AR protein] (PMID 25576683)
- triclocarban analog promotes the reaction [the compound results in increased activity of AR protein] (PMID 18795164)
- triclocarban promotes the reaction [the compound results in increased activity of AR protein] (PMID 18795164)
- tyrphostin A23 inhibits the reaction [methoxyacetic acid promotes the reaction [the compound results in increased activity of AR protein]] (PMID 18486176)
- Vehicle Emissions analog inhibits the reaction [the compound binds to AR protein] (PMID 12970580)
- vinclozolin inhibits the reaction [the compound results in increased activity of AR protein] (PMID 18486176)
- zearalenol inhibits the reaction [the compound binds to and results in increased activity of AR protein] (PMID 21803136)
- Zearalenone inhibits the reaction [the compound binds to and results in increased activity of AR protein] (PMID 21803136)
- [the compound co-treated with Calcitriol] results in increased expression of ARAP2 mRNA (PMID 21592394)
- [FSHB protein co-treated with the compound] results in increased expression of AREG mRNA (PMID 18535249)
- [the compound co-treated with Calcitriol] results in increased expression of ARG1 mRNA (PMID 21592394)
- [the compound co-treated with Calcitriol] results in decreased expression of ARHGAP11A mRNA (PMID 21592394)
- [the compound co-treated with Calcitriol] results in decreased expression of ARHGAP11B mRNA (PMID 21592394)
- [the compound co-treated with Calcitriol] results in decreased expression of ARHGAP19 mRNA (PMID 21592394)
- [the compound co-treated with Calcitriol] results in increased expression of ARHGEF18 mRNA (PMID 21592394)
- [the compound co-treated with Calcitriol] results in increased expression of ARHGEF37 mRNA (PMID 21592394)
- [the compound co-treated with Calcitriol] results in decreased expression of ARHGEF39 mRNA (PMID 21592394)
- [the compound co-treated with Calcitriol] results in decreased expression of ARL6IP6 mRNA (PMID 21592394)
- [the compound co-treated with Calcitriol] results in increased expression of ARMC7 mRNA (PMID 21592394)
- [the compound co-treated with Calcitriol] results in increased expression of ARPC1B mRNA (PMID 21592394)
- [the compound co-treated with Calcitriol] results in increased expression of ARRDC3 mRNA (PMID 21592394)
- [the compound co-treated with Calcitriol] results in increased expression of ARSA mRNA (PMID 21592394)
- [the compound co-treated with Calcitriol] results in decreased expression of ASF1B mRNA (PMID 21592394)
- [the compound co-treated with Calcitriol] results in decreased expression of ASNSD1 mRNA (PMID 21592394)
- [the compound co-treated with Calcitriol] results in decreased expression of ASPH mRNA (PMID 21592394)
- [the compound co-treated with Calcitriol] results in decreased expression of ASPM mRNA (PMID 21592394)
- [the compound co-treated with Calcitriol] results in increased expression of ASRGL1 mRNA (PMID 21592394)
- [the compound co-treated with Calcitriol] results in decreased expression of ATAD5 mRNA (PMID 21592394)
- [the compound co-treated with Calcitriol] results in increased expression of ATF3 mRNA (PMID 21592394)
- [the compound co-treated with Calcitriol] results in increased expression of ATOSB mRNA (PMID 21592394)
- [the compound co-treated with Calcitriol] results in increased expression of ATP1A2 mRNA (PMID 21592394)
- [the compound co-treated with Calcitriol] results in decreased expression of ATP1B1 mRNA (PMID 21592394)
- [the compound co-treated with Calcitriol] results in decreased expression of ATP23 mRNA (PMID 21592394)
- [the compound co-treated with Calcitriol] results in increased expression of ATP2B1 mRNA (PMID 21592394)
- [the compound co-treated with Calcitriol] results in increased expression of ATP8A1 mRNA (PMID 21592394)
- [the compound co-treated with Calcitriol] results in decreased expression of ATXN7L2 mRNA (PMID 21592394)
- [the compound co-treated with Calcitriol] results in decreased expression of AUNIP mRNA (PMID 21592394)
- [the compound co-treated with Calcitriol] results in decreased expression of AURKA mRNA (PMID 21592394)
- [the compound co-treated with Calcitriol] results in decreased expression of AURKB mRNA (PMID 21592394)
- [the compound co-treated with Calcitriol] results in increased expression of B3GALT4 mRNA (PMID 21592394)
- [the compound co-treated with Calcitriol] results in increased expression of B3GNT2 mRNA (PMID 21592394)
- [the compound co-treated with Calcitriol] results in decreased expression of BARD1 mRNA (PMID 21592394)
- 3',5'-dichloro-2-hydroxy-2-methylbut-3-enanilide inhibits the reaction [the compound results in increased expression of BAX mRNA] (PMID 31152826)
- gingerol inhibits the reaction [the compound results in decreased expression of BAX protein] (PMID 18030663)
- prochloraz inhibits the reaction [the compound results in increased expression of BAX mRNA] (PMID 31152826)
- [the compound co-treated with Calcitriol] results in decreased expression of BAX mRNA (PMID 21592394)
- vinclozolin inhibits the reaction [the compound results in increased expression of BAX mRNA] (PMID 31152826)
- [the compound co-treated with Calcitriol] results in increased expression of BCAP29 mRNA (PMID 21592394)
- [the compound co-treated with Calcitriol] results in increased expression of BCAS1 mRNA (PMID 21592394)
- [the compound co-treated with Calcitriol] results in decreased expression of BCHE mRNA (PMID 21592394)
- [the compound co-treated with Calcitriol] results in increased expression of BCL10 mRNA (PMID 21592394)
- gingerol inhibits the reaction [the compound results in increased expression of BCL2 protein] (PMID 18030663)
- pyrrolidine dithiocarbamic acid inhibits the reaction [the compound results in increased expression of BCL2 mRNA] (PMID 16139439)
- [the compound co-treated with Calcitriol] results in decreased expression of BCL2 mRNA (PMID 21592394)
- [the compound co-treated with Calcitriol] results in decreased expression of BCL2L12 mRNA (PMID 21592394)
- [the compound co-treated with Calcitriol] results in increased expression of BDKRB1 mRNA (PMID 21592394)
- [the compound co-treated with Calcitriol] results in increased expression of BICDL1 mRNA (PMID 21592394)
- [the compound co-treated with Calcitriol] results in increased expression of BIRC3 mRNA (PMID 21592394)
- Calcitriol promotes the reaction [the compound results in increased expression of BIRC5 mRNA] (PMID 21592394)
- gingerol inhibits the reaction [the compound results in increased expression of BIRC5 protein] (PMID 18030663)
- pyrrolidine dithiocarbamic acid inhibits the reaction [the compound results in increased expression of BIRC5 mRNA] (PMID 16139439)
- pyrrolidine dithiocarbamic acid inhibits the reaction [the compound results in increased expression of BIRC5 protein] (PMID 16139439)
- [the compound co-treated with Calcitriol] results in decreased expression of BIRC5 mRNA (PMID 21592394)
- the compound promotes the reaction [Calcitriol results in increased expression of BIRC5 mRNA] (PMID 21592394)
- [the compound co-treated with Calcitriol] results in decreased expression of BLM mRNA (PMID 21592394)
- [the compound co-treated with Calcitriol] results in increased expression of BMPR1B mRNA (PMID 21592394)
- Calcitriol promotes the reaction [the compound results in decreased expression of BRCA1 mRNA] (PMID 21592394)
- [the compound co-treated with Calcitriol] results in decreased expression of BRCA1 mRNA (PMID 21592394)
- the compound promotes the reaction [Calcitriol results in decreased expression of BRCA1 mRNA] (PMID 21592394)
- [the compound co-treated with Calcitriol] results in decreased expression of BRCA2 mRNA (PMID 21592394)
- [the compound co-treated with Calcitriol] results in decreased expression of BRIP1 mRNA (PMID 21592394)
- [the compound co-treated with Calcitriol] results in decreased expression of BRIX1 mRNA (PMID 21592394)
- [the compound co-treated with Calcitriol] results in decreased expression of BTG2 mRNA (PMID 21592394)
- [the compound co-treated with Calcitriol] results in decreased expression of BUB1 mRNA (PMID 21592394)
- [the compound co-treated with Calcitriol] results in decreased expression of BUB1B mRNA (PMID 21592394)
- [the compound co-treated with Calcitriol] results in decreased expression of C18ORF54 mRNA (PMID 21592394)
- [the compound co-treated with Calcitriol] results in increased expression of C1ORF21 mRNA (PMID 21592394)
- [the compound co-treated with Calcitriol] results in decreased expression of C21ORF58 mRNA (PMID 21592394)
- [the compound co-treated with Calcitriol] results in decreased expression of C4ORF46 mRNA (PMID 21592394)
- [the compound co-treated with Calcitriol] results in decreased expression of C5ORF34 mRNA (PMID 21592394)
- [the compound co-treated with Calcitriol] results in decreased expression of C9ORF40 mRNA (PMID 21592394)
- [FSHB protein co-treated with the compound] results in increased expression of CA2 mRNA (PMID 18535249)
- [the compound co-treated with Calcitriol] results in decreased expression of CAB39L mRNA (PMID 21592394)
- [the compound co-treated with Calcitriol] results in increased expression of CACNG4 mRNA (PMID 21592394)
- [the compound co-treated with Calcitriol] results in increased expression of CADPS2 mRNA (PMID 21592394)
- Dutasteride promotes the reaction [the compound results in increased expression of CALR mRNA] (PMID 20564326)
- [the compound co-treated with Calcitriol] results in increased expression of CAMK1D mRNA (PMID 21592394)
- [the compound co-treated with Calcitriol] results in increased expression of CAPN12 mRNA (PMID 21592394)
- [the compound co-treated with Calcitriol] results in increased expression of CAPN2 mRNA (PMID 21592394)
- [the compound co-treated with Calcitriol] results in increased expression of CARD6 mRNA (PMID 21592394)
- [the compound co-treated with Calcitriol] results in increased expression of CARMIL1 mRNA (PMID 21592394)
- gingerol inhibits the reaction [the compound results in decreased expression of CASP3 protein] (PMID 18030663)
- gingerol inhibits the reaction [the compound results in decreased expression of CASP9 protein] (PMID 18030663)
- [the compound co-treated with Calcitriol] results in increased expression of CASTOR1 mRNA (PMID 21592394)
- Triclosan inhibits the reaction [the compound results in increased activity of CAT protein] (PMID 17992702)
- [FSHB protein co-treated with the compound] results in decreased expression of CAV1 mRNA (PMID 18535249)
- [FSHB protein co-treated with the compound] results in decreased expression of CAV2 mRNA (PMID 18535249)
- [the compound co-treated with Calcitriol] results in increased expression of CAVIN1 mRNA (PMID 21592394)
- [the compound co-treated with Calcitriol] results in increased expression of CBLL1 mRNA (PMID 21592394)
- [the compound co-treated with Calcitriol] results in decreased expression of CBLN2 mRNA (PMID 21592394)
- [the compound co-treated with Calcitriol] results in decreased expression of CBX2 mRNA (PMID 21592394)
- [the compound co-treated with Calcitriol] results in decreased expression of CCDC138 mRNA (PMID 21592394)
- [the compound co-treated with Calcitriol] results in decreased expression of CCDC14 mRNA (PMID 21592394)
- [the compound co-treated with Calcitriol] results in decreased expression of CCDC15 mRNA (PMID 21592394)
- [the compound co-treated with Calcitriol] results in decreased expression of CCDC18 mRNA (PMID 21592394)
- [the compound co-treated with Calcitriol] results in increased expression of CCDC24 mRNA (PMID 21592394)
- [the compound co-treated with Calcitriol] results in decreased expression of CCDC34 mRNA (PMID 21592394)
- [the compound co-treated with Calcitriol] results in increased expression of CCDC85A mRNA (PMID 21592394)
- [the compound co-treated with Calcitriol] results in increased expression of CCL8 mRNA (PMID 21592394)
- Calcitriol promotes the reaction [the compound results in increased expression of CCNA2 mRNA] (PMID 21592394)
- [the compound co-treated with Calcitriol] results in decreased expression of CCNA2 mRNA (PMID 21592394)
- the compound promotes the reaction [Calcitriol results in increased expression of CCNA2 mRNA] (PMID 21592394)
- [the compound co-treated with Calcitriol] results in decreased expression of CCNB1 mRNA (PMID 21592394)
- Calcitriol promotes the reaction [the compound results in decreased expression of CCNB2 mRNA] (PMID 21592394)
- [the compound co-treated with Calcitriol] results in decreased expression of CCNE2 mRNA (PMID 21592394)
- [the compound co-treated with Calcitriol] results in decreased expression of CCNF mRNA (PMID 21592394)
- [the compound co-treated with Calcitriol] results in decreased expression of CCP110 mRNA (PMID 21592394)
- [the compound co-treated with Calcitriol] results in decreased expression of CCSAP mRNA (PMID 21592394)
- [the compound co-treated with Calcitriol] results in increased expression of CD14 mRNA (PMID 21592394)
- [the compound co-treated with Calcitriol] results in increased expression of CD24 mRNA (PMID 21592394)
- [the compound co-treated with Calcitriol] results in increased expression of CD274 mRNA (PMID 21592394)
- [the compound co-treated with Calcitriol] results in increased expression of CD59 mRNA (PMID 21592394)
- [the compound co-treated with Calcitriol] results in increased expression of CD68 mRNA (PMID 21592394)
- [the compound co-treated with Calcitriol] results in increased expression of CD7 mRNA (PMID 21592394)
- [the compound co-treated with Calcitriol] results in increased expression of CD82 mRNA (PMID 21592394)
- Calcitriol promotes the reaction [the compound results in increased expression of CDC20 mRNA] (PMID 21592394)
- [the compound co-treated with Calcitriol] results in decreased expression of CDC20 mRNA (PMID 21592394)
- the compound promotes the reaction [Calcitriol results in increased expression of CDC20 mRNA] (PMID 21592394)
- [the compound co-treated with Calcitriol] results in decreased expression of CDC25B mRNA (PMID 21592394)
- [the compound co-treated with Calcitriol] results in decreased expression of CDC25C mRNA (PMID 21592394)
- [the compound co-treated with Calcitriol] results in increased expression of CDC42EP3 mRNA (PMID 21592394)
- [the compound co-treated with Calcitriol] results in decreased expression of CDC45 mRNA (PMID 21592394)
- [the compound co-treated with Calcitriol] results in decreased expression of CDC6 mRNA (PMID 21592394)
- [the compound co-treated with Calcitriol] results in decreased expression of CDCA2 mRNA (PMID 21592394)
- [the compound co-treated with Calcitriol] results in decreased expression of CDCA3 mRNA (PMID 21592394)
- [the compound co-treated with Calcitriol] results in decreased expression of CDCA4 mRNA (PMID 21592394)
- [the compound co-treated with Calcitriol] results in decreased expression of CDCA5 mRNA (PMID 21592394)
- [the compound co-treated with Calcitriol] results in decreased expression of CDCA7 mRNA (PMID 21592394)
- [the compound co-treated with Calcitriol] results in decreased expression of CDCA7L mRNA (PMID 21592394)
- [the compound co-treated with Calcitriol] results in decreased expression of CDCA8 mRNA (PMID 21592394)
- 2-(2-chloro-4-iodophenylamino)-N-cyclopropylmethoxy-3,4-difluorobenzamide inhibits the reaction [the compound results in decreased phosphorylation of CDH2 protein] (PMID 28163245)
- Wortmannin inhibits the reaction [the compound results in decreased phosphorylation of CDH2 protein] (PMID 28163245)
- [the compound co-treated with Calcitriol] results in decreased expression of CDK1 mRNA (PMID 21592394)
- [the compound co-treated with Calcitriol] results in decreased expression of CDK2 mRNA (PMID 21592394)
- [the compound co-treated with Calcitriol] results in increased expression of CDKN2B mRNA (PMID 21592394)
- [the compound co-treated with Calcitriol] results in decreased expression of CDKN2C mRNA (PMID 21592394)
- [the compound co-treated with Calcitriol] results in decreased expression of CDKN2D mRNA (PMID 21592394)
- [the compound co-treated with Calcitriol] results in decreased expression of CDKN3 mRNA (PMID 21592394)
- [the compound co-treated with Calcitriol] results in increased expression of CDRT4 mRNA (PMID 21592394)
- [the compound co-treated with Calcitriol] results in decreased expression of CDT1 mRNA (PMID 21592394)
- [the compound co-treated with Calcitriol] results in increased expression of CEBPD mRNA (PMID 21592394)
- [the compound co-treated with Calcitriol] results in decreased expression of CEL mRNA (PMID 21592394)
- [the compound co-treated with Calcitriol] results in decreased expression of CENPA mRNA (PMID 21592394)
- [the compound co-treated with Calcitriol] results in decreased expression of CENPE mRNA (PMID 21592394)
- [the compound co-treated with Calcitriol] results in decreased expression of CENPF mRNA (PMID 21592394)
- [the compound co-treated with Calcitriol] results in decreased expression of CENPH mRNA (PMID 21592394)
- [the compound co-treated with Calcitriol] results in decreased expression of CENPI mRNA (PMID 21592394)
- [the compound co-treated with Calcitriol] results in decreased expression of CENPK mRNA (PMID 21592394)
- [the compound co-treated with Calcitriol] results in decreased expression of CENPL mRNA (PMID 21592394)
- [the compound co-treated with Calcitriol] results in decreased expression of CENPM mRNA (PMID 21592394)
- [the compound co-treated with Calcitriol] results in decreased expression of CENPO mRNA (PMID 21592394)
- [the compound co-treated with Calcitriol] results in decreased expression of CENPQ mRNA (PMID 21592394)
- [the compound co-treated with Calcitriol] results in decreased expression of CENPU mRNA (PMID 21592394)
- [the compound co-treated with Calcitriol] results in decreased expression of CENPW mRNA (PMID 21592394)
- [the compound co-treated with Calcitriol] results in decreased expression of CEP128 mRNA (PMID 21592394)
- [the compound co-treated with Calcitriol] results in decreased expression of CEP152 mRNA (PMID 21592394)
- [the compound co-treated with Calcitriol] results in increased expression of CEP350 mRNA (PMID 21592394)
- [the compound co-treated with Calcitriol] results in decreased expression of CEP55 mRNA (PMID 21592394)
- [the compound co-treated with Calcitriol] results in decreased expression of CEP57L1 mRNA (PMID 21592394)
- [the compound co-treated with Calcitriol] results in decreased expression of CEP63 mRNA (PMID 21592394)
- [the compound co-treated with Calcitriol] results in decreased expression of CEP72 mRNA (PMID 21592394)
- [the compound co-treated with Calcitriol] results in decreased expression of CEP78 mRNA (PMID 21592394)
- [the compound co-treated with Calcitriol] results in increased expression of CFAP69 mRNA (PMID 21592394)
- 2-hydroxy-3,5,3',5'-tetramethoxystilbene inhibits the reaction [CGA protein results in increased secretion of the compound] (PMID 19603415)
- 3,4',5-trimethoxystilbene inhibits the reaction [CGA protein results in increased secretion of the compound] (PMID 19603415)
- Benzo(a)pyrene inhibits the reaction [CGA results in increased abundance of the compound] (PMID 21737371)
- [CGA protein co-treated with FSHB protein] affects the abundance of the compound (PMID 22451503)
- CGA protein results in increased secretion of the compound (PMID 19228890, 19603415, 21642635)
- CGA results in increased abundance of the compound (PMID 21737371)
- Flame Retardants promotes the reaction [CGA protein results in increased secretion of the compound] (PMID 21642635)
- FSHB protein promotes the reaction [CGA protein results in increased secretion of the compound] (PMID 19228890)
- Resveratrol analog inhibits the reaction [CGA protein results in increased secretion of the compound] (PMID 19603415)
- Resveratrol inhibits the reaction [CGA protein results in increased secretion of the compound] (PMID 19603415)
- 2-Methyl-4-chlorophenoxyacetic Acid inhibits the reaction [CGB3 protein results in increased abundance of the compound] (PMID 19368227)
- Atrazine inhibits the reaction [CGB3 protein results in increased abundance of the compound] (PMID 22461451)
- Atrazine promotes the reaction [CGB3 protein results in increased abundance of the compound] (PMID 19368227)
- [CGB3 protein co-treated with triphenyl phosphate] results in increased secretion of the compound (PMID 26049154)
- CGB3 protein inhibits the reaction [Tetrachlorodibenzodioxin results in decreased abundance of the compound] (PMID 11559018)
- CGB3 protein results in increased abundance of the compound (PMID 12699903, 19368227, 22461451)
- CGB3 protein results in increased secretion of the compound (PMID 26049154)
- Chlorpropham inhibits the reaction [CGB3 protein results in increased abundance of the compound] (PMID 19368227)
- Diuron inhibits the reaction [CGB3 protein results in increased abundance of the compound] (PMID 19368227)
- [FSHB protein co-treated with LHB protein co-treated with CGB3 protein] results in increased abundance of the compound (PMID 8263139)
- FSHB protein promotes the reaction [CGB3 protein results in increased abundance of the compound] (PMID 7655650)
- Lansoprazole inhibits the reaction [CGB3 protein results in increased abundance of the compound] (PMID 7589908)
- Lansoprazole metabolite inhibits the reaction [CGB3 protein results in increased abundance of the compound] (PMID 7589908)
- manganese chloride inhibits the reaction [CGB3 protein results in increased abundance of the compound] (PMID 12699903)
- mecoprop inhibits the reaction [CGB3 protein results in increased abundance of the compound] (PMID 19368227)
- mono-(2-ethylhexyl)phthalate inhibits the reaction [CGB3 protein results in increased abundance of the compound] (PMID 22461451)
- Pentachlorophenol inhibits the reaction [CGB3 protein results in increased abundance of the compound] (PMID 19368227)
- prochloraz inhibits the reaction [CGB3 protein results in increased abundance of the compound] (PMID 22461451)
- Simazine promotes the reaction [CGB3 protein results in increased abundance of the compound] (PMID 19368227)
- Triclosan inhibits the reaction [CGB3 protein results in increased abundance of the compound] (PMID 22461451)
- tris(chloroethyl)phosphate inhibits the reaction [CGB3 protein results in increased secretion of the compound] (PMID 26049154)
- [the compound co-treated with Calcitriol] results in decreased expression of CHAC2 mRNA (PMID 21592394)
- [the compound co-treated with Calcitriol] results in decreased expression of CHAF1A mRNA (PMID 21592394)
- [the compound co-treated with Calcitriol] results in decreased expression of CHAF1B mRNA (PMID 21592394)
- [the compound co-treated with Calcitriol] results in decreased expression of CHEK2 mRNA (PMID 21592394)
- [the compound co-treated with Calcitriol] results in increased expression of CHPF mRNA (PMID 21592394)
- [the compound co-treated with Calcitriol] results in decreased expression of CHRM3 mRNA (PMID 21592394)
- [the compound co-treated with Calcitriol] results in increased expression of CHRNA2 mRNA (PMID 21592394)
- [the compound co-treated with Calcitriol] results in increased expression of CHRNE mRNA (PMID 21592394)
- [the compound co-treated with Calcitriol] results in decreased expression of CHTF18 mRNA (PMID 21592394)
- [the compound co-treated with Calcitriol] results in decreased expression of CIP2A mRNA (PMID 21592394)
- [the compound co-treated with Calcitriol] results in decreased expression of CIT mRNA (PMID 21592394)
- [the compound co-treated with Calcitriol] results in decreased expression of CKAP2 mRNA (PMID 21592394)
- [the compound co-treated with Calcitriol] results in decreased expression of CKAP2L mRNA (PMID 21592394)
- [the compound co-treated with Calcitriol] results in decreased expression of CKLF mRNA (PMID 21592394)

Compound: Testosterone (MeSH D013739)
